Reaction: UDP + H(+) + an anthocyanidin 3-O-[2-O-(4-coumaroyl)-alpha-L-rhamnosyl-(1->6)-beta-D-glucoside] 5-O-beta-D-glucoside = UDP-alpha-D-glucose + an anthocyanidin 3-O-[2-O-(4-coumaroyl)-alpha-L-rhamnosyl-(1->6)-beta-D-glucoside]
Mass and charge balanced.
Compounds:
- UDP (MNXM1102128; chebi:58223), C9H11N2O12P2, charge -3, SMILES O=C1C=CN([C@@H]2O[C@H](COP(=O)([O-])OP(=O)([O-])[O-])[C@@H](O)[C@H]2O)C(=O)N1
- H(+) (MNXM1; mnx:PROTON), H, charge 1, SMILES [H+]
- an anthocyanidin 3-O-[2-O-(4-coumaroyl)-alpha-L-rhamnosyl-(1->6)-beta-D-glucoside] 5-O-beta-D-glucoside (MNXM741724; chebi:77901), C42H44O21*2, charge 0, SMILES [*]C1=CC(C2=[O+]C3=C(C=C2O[C@@H]2O[C@H](CO[C@@H]4O[C@@H](C)[C@H](OC(=O)C=CC5=CC=C(O)C=C5)[C@@H](O)[C@H]4O)[C@@H](O)[C@H](O)[C@H]2O)C(O[C@@H]2O[C@H](CO)[C@@H](O)[C@H](O)[C@H]2O)=CC([O-])=C3)=CC([*])=C1O
- UDP-alpha-D-glucose (MNXM1364019; chebi:58885), C15H22N2O17P2, charge -2, SMILES O=C1C=CN([C@@H]2O[C@H](COP(=O)([O-])OP(=O)([O-])O[C@H]3O[C@H](CO)[C@@H](O)[C@H](O)[C@H]3O)[C@@H](O)[C@H]2O)C(=O)N1
- an anthocyanidin 3-O-[2-O-(4-coumaroyl)-alpha-L-rhamnosyl-(1->6)-beta-D-glucoside] (MNXM741722; chebi:71519), C36H34O16*2, charge 0, SMILES [*]C1=CC(C2=[O+]C3=C(C=C2O[C@@H]2O[C@H](CO[C@@H]4O[C@@H](C)[C@H](OC(=O)C=CC5=CC=C(O)C=C5)[C@@H](O)[C@H]4O)[C@@H](O)[C@H](O)[C@H]2O)C([O-])=CC(O)=C3)=CC([*])=C1O

The same reaction in each source database:
- Rhea: an anthocyanidin 3-O-[2-O-(4-coumaroyl)-alpha-L-rhamnosyl-(1->6)-beta-D-glucoside] + UDP-alpha-D-glucose = an anthocyanidin 3-O-[2-O-(4-coumaroyl)-alpha-L-rhamnosyl-(1->6)-beta-D-glucoside] 5-O-beta-D-glucoside + UDP + H(+)
- ModelSEED: UDP-glucose + Anthocyanidin-coum-rham-D-glucosides = UDP + anthocyanidin-3-coum-rham-gluc-5-gluc

Names: anthocyanidin 3-O-coumaroylrutinoside 5-O-glucosyltransferase
EC numbers: 2.4.1.296 (anthocyanidin 3-O-coumaroylrutinoside 5-O-glucosyltransferase)
Source identifiers: Rhea 35635, ModelSEED rxn43202
MetaNetX MNXR167077
